Deleted entry
EC 3.5.1.45
Class: Hydrolases > Acting on carbon-nitrogen bonds, other than peptide bonds > In linear amides

Comment
Deleted entry: urease (ATP-hydrolysing). Now listed only as EC 6.3.4.6 urea carboxylase

History
EC 3.5.1.45 created 1978, deleted 1986
